Organism: Trichodesmium erythraeum (strain IMS101)

Member: Triosephosphate isomerase, gene tpiA (Tery_1380), UniProt Q115Y7, EC 5.3.1.1
  D-glyceraldehyde 3-phosphate = dihydroxyacetone phosphate [RHEA:18585]
  Location: Cytoplasm
  Function: Involved in the gluconeogenesis. Catalyzes stereospecifically the conversion of dihydroxyacetone phosphate (DHAP) to D-glyceraldehyde-3-phosphate (G3P).
  Evidence for the pathway: by sequence model

Pathway: gluconeogenesis (carbohydrate biosynthesis) in Trichodesmium erythraeum (strain IMS101).
